APRT
Organism: Homo sapiens

Complexes listed under this subunit:
- APRT x2 [PDB; PDB:6hgr, PDB:4x45, PDB:6fd5, PDB:6fcl, PDB:6fci, PDB:6fd4, PDB:1zn9, PDB:6fch]